N-acetyl-beta-D-muramate 6-phosphate + H2O = N-acetyl-beta-D-glucosamine 6-phosphate + (R)-lactate
Rhea reaction RHEA:24956

Left side:
- N-acetyl-beta-D-muramate 6-phosphate [N-acetyl-β-muramate 6-phosphate]: CHEBI:58721; formula C11H17NO11P, charge -3; SMILES CC(=O)N[C@@H]1[C@@H](O[C@H](C)C(=O)[O-])[C@H](O)[C@@H](COP(=O)([O-])[O-])O[C@H]1O
- H2O [water]: CHEBI:15377; formula H2O, charge 0; SMILES O
Right side:
- N-acetyl-beta-D-glucosamine 6-phosphate [N-acetyl-β-D-glucosamine 6-phosphate(2−)]: CHEBI:58826; formula C8H14NO9P, charge -2; SMILES CC(=O)N[C@@H]1[C@@H](O)[C@H](O)[C@@H](COP(=O)([O-])[O-])O[C@H]1O
- (R)-lactate: CHEBI:16004; formula C3H5O3, charge -1; SMILES C[C@@H](O)C(=O)[O-]
Reaction SMILES (left to right): CC(=O)N[C@@H]1[C@@H](O[C@H](C)C(=O)[O-])[C@H](O)[C@@H](COP(=O)([O-])[O-])O[C@H]1O.[H]O[H]>>CC(=O)N[C@@H]1[C@@H](O)[C@H](O)[C@@H](COP(=O)([O-])[O-])O[C@H]1O.C[C@@H](O)C(=O)[O-]
Status: approved, chemically balanced.
Specific form of: N-acetyl-D-muramate 6-phosphate + H2O = N-acetyl-D-glucosamine 6-phosphate + (R)-lactate (RHEA:26410)

Literature: PMID:16452451, PMID:15901686
